Organism: Homo sapiens
Source: Phosphatome, family

Members (7):
- BPNT1, BPNT2, FBP1, FBP2, IMPA1, IMPA2, INPP1

Category: IMFB